Vehicle Emissions (part 7 of 15)
Homo sapiens, Comparative Toxicogenomics Database, MeSH D001335

- [Vehicle Emissions results in increased abundance of Particulate Matter] which affects the expression of IFT172 mRNA (PMID 36877189)
- [Vehicle Emissions results in increased abundance of Particulate Matter] which results in increased expression of IFT22 mRNA (PMID 36877189)
- 2-methyl-2H-pyrazole-3-carboxylic acid (2-methyl-4-o-tolylazophenyl)amide inhibits the reaction [Vehicle Emissions results in increased expression of IFT27 mRNA] (PMID 28655636)
- 2-methyl-2H-pyrazole-3-carboxylic acid (2-methyl-4-o-tolylazophenyl)amide inhibits the reaction [Vehicle Emissions results in increased expression of IFTAP mRNA] (PMID 28655636)
- [Vehicle Emissions results in increased abundance of Particulate Matter] which affects the expression of IGFBP3 mRNA (PMID 36877189)
- 2-methyl-2H-pyrazole-3-carboxylic acid (2-methyl-4-o-tolylazophenyl)amide inhibits the reaction [Vehicle Emissions results in decreased expression of IGFL3 mRNA] (PMID 28655636)
- [Vehicle Emissions results in increased abundance of Particulate Matter] which results in decreased expression of IGSF8 mRNA (PMID 36877189)
- [Vehicle Emissions results in increased abundance of Particulate Matter] which results in decreased expression of IGSF9 mRNA (PMID 36877189)
- [Allergens co-treated with Vehicle Emissions] results in increased expression of IKBKAP mRNA (PMID 27283384)
- [Allergens co-treated with Vehicle Emissions] results in increased expression of IKBKB mRNA (PMID 27283384)
- [Vehicle Emissions results in increased abundance of Particulate Matter] which results in increased expression of IKBKB mRNA (PMID 36877189)
- [Vehicle Emissions results in increased abundance of Particulate Matter] which results in increased expression of IKBKE mRNA (PMID 36877189)
- [Allergens co-treated with Vehicle Emissions] results in increased expression of IKBKG mRNA (PMID 27283384)
- [Vehicle Emissions results in increased abundance of Particulate Matter] which results in decreased expression of IKZF2 mRNA (PMID 38156290)
- [Vehicle Emissions results in increased abundance of Ozone] which results in increased secretion of IL1 protein (PMID 21043989)
- [Lipopolysaccharides co-treated with Vehicle Emissions] results in decreased expression of IL10 protein (PMID 22345648)
- [Vehicle Emissions co-treated with Amb a I protein, Ambrosia artemisiifolia] results in increased expression of IL10 mRNA (PMID 9036991)
- [Vehicle Emissions co-treated with Lipopolysaccharides] affects the expression of IL10 mRNA (PMID 11737050)
- [Vehicle Emissions co-treated with Lipopolysaccharides] affects the expression of IL10 protein (PMID 11737050)
- [Vehicle Emissions results in increased abundance of Particulate Matter] which results in decreased secretion of IL10 protein (PMID 26588473)
- oxidized-L-alpha-1-palmitoyl-2-arachidonoyl-sn-glycero-3-phosphorylcholine promotes the reaction [Vehicle Emissions affects the expression of IL11 mRNA] (PMID 17655762)
- Vehicle Emissions promotes the reaction [oxidized-L-alpha-1-palmitoyl-2-arachidonoyl-sn-glycero-3-phosphorylcholine affects the expression of IL11 mRNA] (PMID 17655762)
- [Vehicle Emissions co-treated with Ozone] results in decreased expression of [IL12A protein binds to IL12B protein] (PMID 27058360)
- NFE2L2 protein affects the reaction [Vehicle Emissions analog inhibits the reaction [Lipopolysaccharides results in increased expression of IL12B protein]] (PMID 16890772)
- Vehicle Emissions analog inhibits the reaction [FSL-1 lipoprotein, synthetic results in increased expression of IL12B protein] (PMID 16890772)
- Vehicle Emissions analog inhibits the reaction [Lipopolysaccharides results in increased expression of IL12B protein] (PMID 16890772)
- Vehicle Emissions analog inhibits the reaction [Poly I-C results in increased expression of IL12B protein] (PMID 16890772)
- [Vehicle Emissions co-treated with Amb a I protein, Ambrosia artemisiifolia] results in increased expression of IL13 mRNA (PMID 9036991)
- [Vehicle Emissions results in increased abundance of Particulate Matter] which results in decreased expression of IL13 mRNA (PMID 29716632)
- [Allergens co-treated with Vehicle Emissions] results in increased expression of IL16 mRNA (PMID 27283384)
- [Vehicle Emissions results in increased abundance of Particulate Matter] which results in increased expression of IL17RC mRNA (PMID 36877189)
- [Air Pollutants results in increased abundance of Vehicle Emissions] which results in increased expression of IL1A mRNA (PMID 35150043)
- [Ascorbic Acid co-treated with neohesperidin co-treated with pycnogenols co-treated with Tocopherols co-treated with Hyaluronic Acid] inhibits the reaction [[Air Pollutants results in increased abundance of Vehicle Emissions] which results in increased expression of IL1A mRNA] (PMID 35150043)
- Vehicle Emissions affects the reaction [Quartz affects the expression of IL1A mRNA] (PMID 35189914)
- Vehicle Emissions promotes the reaction [Minerals results in increased expression of IL1A mRNA] (PMID 35189914)
- [Vehicle Emissions results in increased abundance of Particulate Matter] which results in increased expression of IL1A mRNA (PMID 29751765, 38156290)
- 2-methyl-2H-pyrazole-3-carboxylic acid (2-methyl-4-o-tolylazophenyl)amide inhibits the reaction [[Quartz co-treated with Vehicle Emissions] results in increased secretion of IL1B protein] (PMID 35189914)
- 2-methyl-2H-pyrazole-3-carboxylic acid (2-methyl-4-o-tolylazophenyl)amide inhibits the reaction [Vehicle Emissions promotes the reaction [Minerals results in increased secretion of IL1B protein]] (PMID 35189914)
- Acetylcysteine inhibits the reaction [Vehicle Emissions results in increased expression of IL1B protein] (PMID 22867088)
- [Air Pollutants results in increased abundance of Vehicle Emissions] which results in increased expression of IL1B mRNA (PMID 26039251)
- IL1B gene SNP results in increased susceptibility to [[Air Pollutants results in increased abundance of Vehicle Emissions] which results in increased abundance of Nitrogen Dioxide] (PMID 27640071)
- [Lipopolysaccharides co-treated with Vehicle Emissions] results in decreased expression of IL1B protein (PMID 22345648)
- Polymyxin B inhibits the reaction [Vehicle Emissions results in increased secretion of IL1B protein] (PMID 18406506)
- [Quartz co-treated with Vehicle Emissions] results in increased expression of IL1B mRNA (PMID 35189914)
- [Quartz co-treated with Vehicle Emissions] results in increased secretion of IL1B protein (PMID 35189914)
- sulforaphane inhibits the reaction [Vehicle Emissions analog results in increased expression of IL1B protein] (PMID 16905640)
- Vehicle Emissions promotes the reaction [Lipopolysaccharides results in increased expression of IL1B protein] (PMID 11737050)
- Vehicle Emissions promotes the reaction [Minerals results in increased expression of IL1B mRNA] (PMID 35189914)
- Vehicle Emissions promotes the reaction [Minerals results in increased secretion of IL1B protein] (PMID 35189914)
- Vehicle Emissions promotes the reaction [Quartz results in increased expression of IL1B mRNA] (PMID 35189914)
- Vehicle Emissions promotes the reaction [Quartz results in increased secretion of IL1B protein] (PMID 35189914)
- [[Vehicle Emissions results in increased abundance of Air Pollutants] which results in increased abundance of Carbon] which results in increased expression of IL1B protein (PMID 26276052)
- [Vehicle Emissions results in increased abundance of Particulate Matter] which results in increased expression of and results in increased secretion of IL1B protein (PMID 30010986)
- [Vehicle Emissions results in increased abundance of Particulate Matter] which results in increased expression of IL1B mRNA (PMID 26039251, 30010986)
- [Vehicle Emissions results in increased abundance of Particulate Matter] which results in decreased expression of IL1RN mRNA (PMID 36877189)
- [Vehicle Emissions results in increased abundance of Particulate Matter] which results in increased expression of IL1RN mRNA (PMID 38156290)
- [Vehicle Emissions co-treated with Ionomycin co-treated with Tetradecanoylphorbol Acetate] results in decreased expression of IL2 mRNA (PMID 29594315)
- [Vehicle Emissions results in increased abundance of Particulate Matter] which results in increased expression of IL32 mRNA (PMID 36877189)
- [Vehicle Emissions results in increased abundance of Particulate Matter] which affects the expression of IL36G mRNA (PMID 36877189)
- Vehicle Emissions analog inhibits the reaction [IL4 protein results in increased expression of TGM2 mRNA] (PMID 27224998)
- [Vehicle Emissions co-treated with Amb a I protein, Ambrosia artemisiifolia] results in increased expression of IL4 mRNA (PMID 9036991)
- [Vehicle Emissions co-treated with IL4 protein] results in increased expression of TGM2 mRNA (PMID 27224998)
- Vehicle Emissions inhibits the reaction [Poly I-C results in increased secretion of IL4 protein] (PMID 23618096)
- [Allergens co-treated with Vehicle Emissions] results in decreased expression of IL4R mRNA (PMID 27283384)
- [Vehicle Emissions co-treated with Amb a I protein, Ambrosia artemisiifolia] results in increased expression of IL5 mRNA (PMID 9036991)
- [Vehicle Emissions co-treated with Ozone] results in decreased expression of IL5 protein (PMID 27058360)
- [Vehicle Emissions results in increased abundance of Particulate Matter] which results in decreased secretion of IL5 protein (PMID 26588473)
- 2-(4-morpholinyl)-8-phenyl-4H-1-benzopyran-4-one inhibits the reaction [Vehicle Emissions results in increased secretion of IL6 protein] (PMID 27295300)
- 3-(4-methylphenylsulfonyl)-2-propenenitrile inhibits the reaction [Vehicle Emissions results in increased secretion of IL6 protein] (PMID 27295300)
- 4-(4-fluorophenyl)-2-(4-hydroxyphenyl)-5-(4-pyridyl)imidazole inhibits the reaction [Vehicle Emissions results in increased expression of IL6 mRNA] (PMID 21162728)
- [Acetylcysteine co-treated with Ascorbic Acid] inhibits the reaction [Vehicle Emissions results in increased expression of IL6 mRNA] (PMID 32810504)
- Acetylcysteine inhibits the reaction [Vehicle Emissions results in increased expression of IL6 mRNA] (PMID 26160521)
- Acetylcysteine inhibits the reaction [Vehicle Emissions results in increased expression of IL6 protein] (PMID 17922515)
- [Air Pollutants results in increased abundance of Vehicle Emissions] which results in increased expression of IL6 mRNA (PMID 26039251, 35150043)
- alpha-naphthoflavone inhibits the reaction [Vehicle Emissions results in increased expression of IL6 mRNA] (PMID 21162728)
- [Ascorbic Acid co-treated with neohesperidin co-treated with pycnogenols co-treated with Tocopherols co-treated with Hyaluronic Acid] inhibits the reaction [[Air Pollutants results in increased abundance of Vehicle Emissions] which results in increased expression of IL6 mRNA] (PMID 35150043)
- IL6 gene SNP affects the reaction [Vehicle Emissions results in increased expression of IL6 protein] (PMID 19750100, 19750100)
- IL6 gene SNP affects the susceptibility to [[Air Pollutants results in increased abundance of Vehicle Emissions] which results in increased abundance of Nitrogen Dioxide] (PMID 24056475)
- IL6 promoter SNP affects the susceptibility to [[Vehicle Emissions results in increased abundance of Air Pollutants] which results in increased abundance of Particulate Matter] (PMID 25133672)
- LIN28B protein affects the reaction [Vehicle Emissions results in increased expression of IL6 mRNA] (PMID 30172002)
- [Lipopolysaccharides co-treated with Vehicle Emissions] results in decreased expression of IL6 protein (PMID 22345648)
- MIRLET7D protein inhibits the reaction [Vehicle Emissions results in increased expression of IL6 mRNA] (PMID 30172002)
- MIRLET7G protein inhibits the reaction [Vehicle Emissions results in increased expression of IL6 mRNA] (PMID 30172002)
- SB 203580 inhibits the reaction [Vehicle Emissions results in increased secretion of IL6 protein] (PMID 27295300)
- Thiourea inhibits the reaction [Vehicle Emissions results in increased expression of IL6 mRNA] (PMID 26160521)
- TRAF6 mutant form inhibits the reaction [Vehicle Emissions analog promotes the reaction [Poly I-C results in increased expression of IL6 mRNA]] (PMID 16399790)
- [Vehicle Emissions analog co-treated with Poly I-C] results in increased secretion of IL6 protein (PMID 16399790)
- Vehicle Emissions analog promotes the reaction [Poly I-C results in increased expression of IL6 mRNA] (PMID 16399790)
- [Vehicle Emissions co-treated with Amb a I protein, Ambrosia artemisiifolia] results in increased expression of IL6 mRNA (PMID 9036991)
- Vehicle Emissions promotes the reaction [Poly I-C results in increased expression of IL6] (PMID 24709138)
- [Vehicle Emissions results in increased abundance of Ozone] which results in increased secretion of IL6 protein (PMID 21043989)
- [Vehicle Emissions results in increased abundance of Particulate Matter] which results in increased expression of IL6 mRNA (PMID 26039251, 28013216, 36877189)
- [Vehicle Emissions results in increased abundance of Soot] which results in increased expression of IL6 mRNA (PMID 35736886)
- Vehicle Emissions results in increased expression of and results in increased secretion of IL6 protein (PMID 27295300, 30081072)
- [Allergens co-treated with Vehicle Emissions] results in increased expression of IL6R mRNA (PMID 27283384)
- [Allergens co-treated with Vehicle Emissions] results in decreased expression of IL6ST mRNA (PMID 27283384)
- TOLLIP affects the reaction [[[Vehicle Emissions results in increased abundance of Particulate Matter] which co-treated with Poly I-C] results in increased secretion of IL8 protein] (PMID 39009092)
- TOLLIP affects the reaction [[Vehicle Emissions results in increased abundance of Particulate Matter] which results in increased secretion of IL8 protein] (PMID 39009092)
- [Vehicle Emissions results in increased abundance of Particulate Matter] which results in decreased expression of ILF3 mRNA (PMID 36877189)
- [Vehicle Emissions results in increased abundance of Particulate Matter] which results in increased expression of IMMT mRNA (PMID 36877189)
- [Vehicle Emissions results in increased abundance of Particulate Matter] which results in decreased expression of INF2 mRNA (PMID 36877189)
- oxidized-L-alpha-1-palmitoyl-2-arachidonoyl-sn-glycero-3-phosphorylcholine promotes the reaction [Vehicle Emissions affects the expression of INHBA mRNA] (PMID 17655762)
- Vehicle Emissions promotes the reaction [oxidized-L-alpha-1-palmitoyl-2-arachidonoyl-sn-glycero-3-phosphorylcholine affects the expression of INHBA mRNA] (PMID 17655762)
- [Vehicle Emissions results in increased abundance of Particulate Matter] which affects the expression of IPO5 mRNA (PMID 36877189)
- [Vehicle Emissions results in increased abundance of Particulate Matter] which affects the expression of IQCE mRNA (PMID 36877189)
- 2-methyl-2H-pyrazole-3-carboxylic acid (2-methyl-4-o-tolylazophenyl)amide inhibits the reaction [Vehicle Emissions results in decreased expression of IRAK3 mRNA] (PMID 28655636)
- [Allergens co-treated with Vehicle Emissions] results in increased expression of IRAK4 mRNA (PMID 27283384)
- [Allergens co-treated with Vehicle Emissions] results in increased expression of IRF3 mRNA (PMID 27283384)
- [Vehicle Emissions analog co-treated with Poly I-C] affects the localization of IRF3 protein (PMID 16399790)
- [Allergens co-treated with Vehicle Emissions] results in increased expression of IRF5 mRNA (PMID 27283384)
- [Allergens co-treated with Vehicle Emissions] results in increased expression of IRF7 mRNA (PMID 27283384)
- [Vehicle Emissions results in increased abundance of Particulate Matter] which results in decreased expression of IRF7 mRNA (PMID 36877189)
- [Allergens co-treated with Vehicle Emissions] results in increased expression of IRF8 mRNA (PMID 27283384)
- 2-methyl-2H-pyrazole-3-carboxylic acid (2-methyl-4-o-tolylazophenyl)amide inhibits the reaction [Vehicle Emissions results in increased expression of ITGA2 mRNA] (PMID 28655636)
- [Vehicle Emissions results in increased abundance of Particulate Matter] which results in increased expression of ITGA6 mRNA (PMID 36877189)
- [Allergens co-treated with Vehicle Emissions] results in increased expression of ITGAL mRNA (PMID 27283384)
- [Allergens co-treated with Vehicle Emissions] results in decreased expression of ITGB1 mRNA (PMID 27283384)
- [Vehicle Emissions results in increased abundance of Particulate Matter] which results in decreased expression of ITGB2 mRNA (PMID 38156290)
- oxidized-L-alpha-1-palmitoyl-2-arachidonoyl-sn-glycero-3-phosphorylcholine promotes the reaction [Vehicle Emissions affects the expression of ITGB3BP mRNA] (PMID 17655762)
- Vehicle Emissions promotes the reaction [oxidized-L-alpha-1-palmitoyl-2-arachidonoyl-sn-glycero-3-phosphorylcholine affects the expression of ITGB3BP mRNA] (PMID 17655762)
- [Vehicle Emissions results in increased abundance of Particulate Matter] which results in decreased expression of ITGBL1 mRNA (PMID 38156290)
- 2-methyl-2H-pyrazole-3-carboxylic acid (2-methyl-4-o-tolylazophenyl)amide inhibits the reaction [Vehicle Emissions results in decreased expression of ITPA mRNA] (PMID 28655636)
- [Vehicle Emissions results in increased abundance of Particulate Matter] which results in increased expression of ITPR1 mRNA (PMID 36877189)
- 2-methyl-2H-pyrazole-3-carboxylic acid (2-methyl-4-o-tolylazophenyl)amide inhibits the reaction [Vehicle Emissions results in increased expression of ITPRID2 mRNA] (PMID 28655636)
- [Vehicle Emissions results in increased abundance of Particulate Matter] which results in increased expression of ITSN1 mRNA (PMID 36877189)
- [Vehicle Emissions results in increased abundance of Particulate Matter] which results in increased expression of IZUMO4 mRNA (PMID 36877189)
- [Vehicle Emissions results in increased abundance of Particulate Matter] which results in increased expression of JADE1 mRNA (PMID 36877189)
- 2-methyl-2H-pyrazole-3-carboxylic acid (2-methyl-4-o-tolylazophenyl)amide inhibits the reaction [Vehicle Emissions results in increased expression of JADE3 mRNA] (PMID 28655636)
- Acetylcysteine inhibits the reaction [Vehicle Emissions results in increased expression of JAG1 mRNA] (PMID 20974985)
- TSLP protein affects the reaction [Vehicle Emissions results in increased expression of JAG1 mRNA] (PMID 20974985)
- [Vehicle Emissions results in increased abundance of Particulate Matter] which results in decreased expression of JAG2 mRNA (PMID 38156290)
- 2-methyl-2H-pyrazole-3-carboxylic acid (2-methyl-4-o-tolylazophenyl)amide inhibits the reaction [Vehicle Emissions results in decreased expression of JDP2 mRNA] (PMID 28655636)
- Fish Oils inhibits the reaction [[Vehicle Emissions results in increased abundance of Particulate Matter] which results in increased phosphorylation of JUN protein] (PMID 30669248)
- [Vehicle Emissions results in increased abundance of Particulate Matter] which results in increased phosphorylation of JUN protein (PMID 30669248)
- [Vehicle Emissions results in increased abundance of Particulate Matter] which results in increased expression of KANK1 mRNA (PMID 36877189)
- [Vehicle Emissions results in increased abundance of Particulate Matter] which affects the expression of KANSL1 mRNA (PMID 36877189)
- [[Vehicle Emissions results in increased abundance of Particulate Matter] which co-treated with Allergens] results in increased expression of KAT2B mRNA (PMID 38851342)
- [Vehicle Emissions results in increased abundance of Particulate Matter] which results in decreased expression of KAT6B mRNA (PMID 36877189)
- 2-methyl-2H-pyrazole-3-carboxylic acid (2-methyl-4-o-tolylazophenyl)amide inhibits the reaction [Vehicle Emissions results in increased expression of KAT7 mRNA] (PMID 28655636)
- [Vehicle Emissions results in increased abundance of Particulate Matter] which results in increased expression of KAT7 mRNA (PMID 36877189)
- 2-methyl-2H-pyrazole-3-carboxylic acid (2-methyl-4-o-tolylazophenyl)amide inhibits the reaction [Vehicle Emissions results in decreased expression of KAZN mRNA] (PMID 28655636)
- [Vehicle Emissions results in increased abundance of Particulate Matter] which results in increased expression of KAZN mRNA (PMID 36877189)
- [Vehicle Emissions results in increased abundance of Particulate Matter] which results in decreased expression of KCNB1 mRNA (PMID 38156290)
- [Vehicle Emissions results in increased abundance of Particulate Matter] which results in decreased expression of KCNIP3 mRNA (PMID 38156290)
- [Vehicle Emissions results in increased abundance of Particulate Matter] which results in decreased expression of KCNJ2 mRNA (PMID 38156290)
- [Vehicle Emissions results in increased abundance of Particulate Matter] which results in decreased expression of KCTD20 mRNA (PMID 36877189)
- [Vehicle Emissions results in increased abundance of Particulate Matter] promotes the reaction [KDM2A protein binds to TET1 protein] (PMID 31551408)
- [Vehicle Emissions results in increased abundance of Particulate Matter] which affects the expression of KDM5D mRNA (PMID 36877189)
- 2-methyl-2H-pyrazole-3-carboxylic acid (2-methyl-4-o-tolylazophenyl)amide inhibits the reaction [Vehicle Emissions results in decreased expression of KDM6A mRNA] (PMID 28655636)
- [Vehicle Emissions results in increased abundance of Particulate Matter] which results in increased expression of KIAA0586 mRNA (PMID 36877189)
- [[Vehicle Emissions results in increased abundance of Air Pollutants] which results in increased abundance of Particulate Matter] which results in increased expression of KIAA1191 mRNA (PMID 29980036)
- [Vehicle Emissions results in increased abundance of Particulate Matter] which results in increased expression of KIF1B mRNA (PMID 36877189)
- [Vehicle Emissions results in increased abundance of Particulate Matter] which results in increased expression of KIFC3 mRNA (PMID 36877189)
- [Vehicle Emissions results in increased abundance of Particulate Matter] which results in decreased expression of KLC1 mRNA (PMID 36877189)
- 2-methyl-2H-pyrazole-3-carboxylic acid (2-methyl-4-o-tolylazophenyl)amide inhibits the reaction [Vehicle Emissions results in decreased expression of KLC4 mRNA] (PMID 28655636)
- [[Vehicle Emissions results in increased abundance of Particulate Matter] which co-treated with Allergens] results in increased expression of KLF3 mRNA (PMID 38851342)
- [[Vehicle Emissions results in increased abundance of Air Pollutants] which results in increased abundance of Nitrogen Dioxide] which affects the methylation of KLHL35 gene (PMID 38573328)
- Acetylcysteine inhibits the reaction [[Vehicle Emissions results in increased abundance of Particulate Matter] which results in increased expression of KMT2A protein] (PMID 31551408)
- [Vehicle Emissions results in increased abundance of Particulate Matter] which results in increased expression of KMT2A protein (PMID 31551408)
- [Vehicle Emissions results in increased abundance of Particulate Matter] which results in increased expression of KPNB1 mRNA (PMID 36877189)
- [Vehicle Emissions results in increased abundance of Particulate Matter] which results in increased expression of KRT6B mRNA (PMID 38156290)
- 2-methyl-2H-pyrazole-3-carboxylic acid (2-methyl-4-o-tolylazophenyl)amide inhibits the reaction [Vehicle Emissions results in decreased expression of KRT8 mRNA] (PMID 28655636)
- [Vehicle Emissions results in increased abundance of Particulate Matter] which results in increased expression of KRT80 mRNA (PMID 36877189)
- [Vehicle Emissions results in increased abundance of Particulate Matter] which results in increased expression of KTN1 mRNA (PMID 36877189)
- [Vehicle Emissions results in increased abundance of Particulate Matter] which results in decreased expression of KXD1 mRNA (PMID 36877189)
- oxidized-L-alpha-1-palmitoyl-2-arachidonoyl-sn-glycero-3-phosphorylcholine promotes the reaction [Vehicle Emissions affects the expression of LAMA5 mRNA] (PMID 17655762)
- Vehicle Emissions promotes the reaction [oxidized-L-alpha-1-palmitoyl-2-arachidonoyl-sn-glycero-3-phosphorylcholine affects the expression of LAMA5 mRNA] (PMID 17655762)
- [Vehicle Emissions results in increased abundance of Particulate Matter] which results in increased expression of LAMB1 mRNA (PMID 36877189)
- [Vehicle Emissions results in increased abundance of Particulate Matter] which results in decreased expression of LAMTOR4 mRNA (PMID 36877189)
- [Vehicle Emissions results in increased abundance of Particulate Matter] which results in decreased expression of LAP3 mRNA (PMID 36877189)
- [Vehicle Emissions results in increased abundance of Particulate Matter] which results in increased expression of LARP4 mRNA (PMID 36877189)
- [Vehicle Emissions results in increased abundance of Particulate Matter] which results in increased expression of LAS1L mRNA (PMID 36877189)
- 2-methyl-2H-pyrazole-3-carboxylic acid (2-methyl-4-o-tolylazophenyl)amide inhibits the reaction [Vehicle Emissions results in increased expression of LASP1 mRNA] (PMID 28655636)
- [Vehicle Emissions results in increased abundance of Particulate Matter] which results in increased expression of LBH mRNA (PMID 38156290)
- [Vehicle Emissions results in increased abundance of Particulate Matter] which results in increased expression of LCOR mRNA (PMID 36877189)
- [Air Pollutants, Occupational results in increased abundance of Vehicle Emissions] which results in increased expression of LEF1 mRNA (PMID 27809917)
- [Vehicle Emissions results in increased abundance of Particulate Matter] which results in increased expression of LEPROTL1 mRNA (PMID 36877189)
- [Vehicle Emissions results in increased abundance of Particulate Matter] which results in increased expression of LGALS3BP mRNA (PMID 36877189)
- [Allergens co-treated with Vehicle Emissions] results in increased expression of LILRA3 mRNA (PMID 27283384)
- [Vehicle Emissions results in increased abundance of Particulate Matter] which affects the expression of LIMA1 mRNA (PMID 36877189)
- [Vehicle Emissions results in increased abundance of Particulate Matter] which results in increased expression of LIMCH1 mRNA (PMID 36877189)
- LIN28B protein affects the reaction [Vehicle Emissions results in decreased expression of MIRLET7D mRNA] (PMID 30172002)
- LIN28B protein affects the reaction [Vehicle Emissions results in decreased expression of MIRLET7G mRNA] (PMID 30172002)
- 2-methyl-2H-pyrazole-3-carboxylic acid (2-methyl-4-o-tolylazophenyl)amide inhibits the reaction [Vehicle Emissions results in increased expression of LINC00680 mRNA] (PMID 28655636)
- 2-methyl-2H-pyrazole-3-carboxylic acid (2-methyl-4-o-tolylazophenyl)amide inhibits the reaction [Vehicle Emissions results in increased expression of LINC01816 mRNA] (PMID 28655636)
- [Vehicle Emissions results in increased abundance of Particulate Matter] which results in increased expression of LMBR1 mRNA (PMID 36877189)
- [Vehicle Emissions results in increased abundance of Particulate Matter] which results in decreased expression of LMBRD1 mRNA (PMID 36877189)
- [Vehicle Emissions results in increased abundance of Particulate Matter] which results in increased expression of LMF2 mRNA (PMID 36877189)
- [Vehicle Emissions results in increased abundance of Particulate Matter] which results in decreased expression of LMLN mRNA (PMID 36877189)
- [Vehicle Emissions results in increased abundance of Particulate Matter] which affects the expression of LMNA mRNA (PMID 36877189)
- [Vehicle Emissions results in increased abundance of Particulate Matter] which results in increased expression of LMTK3 mRNA (PMID 36877189)
- [Vehicle Emissions results in increased abundance of Particulate Matter] which results in increased expression of LNPK mRNA (PMID 36877189)
- [Vehicle Emissions results in increased abundance of Nitrogen Dioxide] which results in decreased methylation of LONP1 gene (PMID 27448387)
- [Vehicle Emissions results in increased abundance of Nitrogen Dioxide] which results in increased expression of LONP1 mRNA (PMID 27448387)
- [Vehicle Emissions results in increased abundance of Particulate Matter] which results in increased expression of LONP1 mRNA (PMID 36877189)
- oxidized-L-alpha-1-palmitoyl-2-arachidonoyl-sn-glycero-3-phosphorylcholine promotes the reaction [Vehicle Emissions affects the expression of LOXL2 mRNA] (PMID 17655762)
- Vehicle Emissions promotes the reaction [oxidized-L-alpha-1-palmitoyl-2-arachidonoyl-sn-glycero-3-phosphorylcholine affects the expression of LOXL2 mRNA] (PMID 17655762)
- [Air Pollutants, Occupational results in increased abundance of Vehicle Emissions] which results in increased expression of LPIN1 mRNA (PMID 27809917)
- [[Vehicle Emissions results in increased abundance of Particulate Matter] which co-treated with Allergens] results in decreased expression of LRP8 mRNA (PMID 38851342)
- [Vehicle Emissions results in increased abundance of Particulate Matter] which results in increased expression of LRRC8E mRNA (PMID 36877189)
- oxidized-L-alpha-1-palmitoyl-2-arachidonoyl-sn-glycero-3-phosphorylcholine promotes the reaction [Vehicle Emissions affects the expression of LTA4H mRNA] (PMID 17655762)
- Vehicle Emissions promotes the reaction [oxidized-L-alpha-1-palmitoyl-2-arachidonoyl-sn-glycero-3-phosphorylcholine affects the expression of LTA4H mRNA] (PMID 17655762)
